N(7)-methylguanine-tRNA biosynthesis in Salmonella typhi

Class: tRNA modification

Member: tRNA (guanine-N(7)-)-methyltransferase, gene trmB (STY3264), UniProt Q8Z3U1, EC 2.1.1.33
  guanosine(46) in tRNA + S-adenosyl-L-methionine = N(7)-methylguanosine(46) in tRNA + S-adenosyl-L-homocysteine [RHEA:42708]
  Evidence for the pathway: by sequence model
